MNXR104471: Sterol O-acyltransferase (acyl-Coenzyme A: cholesterol acyltransferase) 1

Reaction: R group 1 Coenzyme A (MNXM162774) + cholesterol (MNXM726122) = CoA (MNXM727276) + Cholesterol ester (MNXM740185)
Not balanced or not checked.
Compounds:
- R group 1 Coenzyme A (MNXM162774; biggM:R1coa_cho)
- cholesterol (MNXM726122; chebi:16113), C27H46O, charge 0, SMILES CC(C)CCC[C@@H](C)[C@H]1CC[C@H]2[C@@H]3CC=C4C[C@@H](O)CC[C@]4(C)[C@H]3CC[C@]12C
- CoA (MNXM727276; chebi:57287), C21H32N7O16P3S, charge -4, SMILES CC(C)(COP(=O)([O-])OP(=O)([O-])OC[C@H]1O[C@@H](N2C=NC3=C2N=CN=C3N)[C@H](O)[C@@H]1OP(=O)([O-])[O-])[C@@H](O)C(=O)NCCC(=O)NCCS
- Cholesterol ester (MNXM740185; biggM:xolest_cho), C28H45O2*, charge 0, SMILES [*]C(=O)O[C@H]1CC[C@@]2(C)C(=CC[C@H]3[C@@H]4CC[C@H]([C@H](C)CCCC(C)C)[C@@]4(C)CC[C@@H]32)C1

The same reaction in each source database:
- BiGG SOAT11_cho (Sterol O-acyltransferase (acyl-Coenzyme A: cholesterol acyltransferase) 1): Coenzyme A + Cholesterol ester = Chsterol c + R group 1 Coenzyme A
- BiGG SOAT11r_cho (Sterol O-acyltransferase (acyl-Coenzyme A: cholesterol acyltransferase) 1): Coenzyme A + Cholesterol ester = Chsterol c + R group 1 Coenzyme A
